One subsystem of iECO26_1355, a genome-scale metabolic model of Escherichia coli O26:H11 str. 11368: 21 reactions and 6 genes.

1. Citrate transport via diffusion extracellular to periplasm
   Isocitrate [extracellular space] ⇌ Isocitrate [periplasm]
   Genes: phoE or ompN or ompC

2. 3 Phospho D glycerate transport via diffusion extracellular to periplasm
   3-Phospho-D-glycerate [extracellular space] ⇌ 3-Phospho-D-glycerate [periplasm]
   Genes: phoE or ompN or ompC

3. L cystine transport via diffusion extracellular to periplasm
   L Cystine [extracellular space] ⇌ L Cystine [periplasm]
   Genes: phoE or ompN or ompC

4. Oxaloacetate transport via diffusion extracellular to periplasm, EC 5.3.2.2
   Oxaloacetate [extracellular space] ⇌ Oxaloacetate [periplasm]
   Genes: ompN or phoE or ompC

5. Tetrathionate transport via diffusion extracellular to periplasm
   Tetrathionate [extracellular space] ⇌ Tetrathionate [periplasm]
   Genes: phoE or ompN or ompC

6. D Tagatose transport via diffusion extracellular to periplasm
   D-Tagatose [extracellular space] ⇌ D-Tagatose [periplasm]
   Genes: phoE or ompN or ompC

7. Salmochelin SX via diffusion extracellular to periplasm
   Salmochelin-SX [extracellular space] ⇌ Salmochelin-SX [periplasm]
   Genes: phoE or ompN or ompC

8. Cisaconitat transport via diffusion extracellular to periplasm
   Cis-Aconitate [extracellular space] ⇌ Cis-Aconitate [periplasm]
   Genes: phoE or ompN or ompC

9. Aminoimidazole riboside transport via diffusion extracellular to periplasm
   Aminoimidazole-riboside [extracellular space] ⇌ Aminoimidazole-riboside [periplasm]
   Genes: phoE or ompN or ompC

10. Deoxyribose transport via diffusion extracellular to periplasm
   Deoxyribose [extracellular space] ⇌ Deoxyribose [periplasm]
   Genes: phoE or ompN or ompC

11. AEP transport via diffusion extracellular to periplasm
   2-Aminoethylphosphonate [extracellular space] ⇌ 2-Aminoethylphosphonate [periplasm]
   Genes: phoE or ompN or ompC

12. D Glycerate 2 phosphate transport via diffusion extracellular to periplasm
   D-Glycerate 2-phosphate [extracellular space] ⇌ D-Glycerate 2-phosphate [periplasm]
   Genes: phoE or ompN or ompC

13. Formamide transport via diffusion extracellular to periplasm
   Formamide [extracellular space] ⇌ Formamide [periplasm]
   Genes: phoE or ompN or ompC

14. Cellobiose transport transport via diffusion extracellular to periplasm
   Cellobiose [extracellular space] ⇌ Cellobiose [periplasm]
   Genes: phoE or ompF or ompN or ompC

15. Cellobiose transport via permease
   Cellobiose [periplasm] → Cellobiose [cytosol]
   Genes: ECO26_2136

16. Raffinose transport transport via diffusion extracellular to periplasm
   Raffinose [extracellular space] ⇌ Raffinose [periplasm]
   Genes: phoE or ompF or ompN or ompC

17. 3 hydroxyphenylacetic acid transport via diffusion extracellular to periplasm
   3 Hydroxyphenylacetic acid [extracellular space] ⇌ 3 Hydroxyphenylacetic acid [periplasm]
   Genes: phoE or ompF or ompN or ompC

18. D Galactosamine transport transport via diffusion extracellular to periplasm
   D Galactosamine [extracellular space] ⇌ D Galactosamine [periplasm]
   Genes: phoE or ompF or ompN or ompC

19. Salicin transport transport via diffusion extracellular to periplasm
   Salicin [extracellular space] ⇌ Salicin [periplasm]
   Genes: phoE or ompF or ompN or ompC

20. Salicin transport via permease
   Salicin [periplasm] → Salicin [cytosol]
   Genes: ECO26_2136

21. Sucrose transport via permease
   Sucrose [periplasm] → Sucrose [cytosol]
   Genes: ECO26_3421

Genes: phoE, ompN, ompC, ECO26_2136, ompF, ECO26_3421

Subsystem: Transport Outer Membrane Porin